Diagram of the pentose phosphate pathway showing substrates and enzymes involved in it
Function of the pentose phosphate pathway and its key enzyme, transketolase, in the regulation of the meiotic cell cycle in oocytes. Yunna Kim, et al. Clin Exp Reprod Med. 2012 Jun;39(2):58-67. PMC3398118, F1

Diagram of the pentose phosphate pathway showing substrates and enzymes involved in it. Tkt, transketolase; Gpi1, glucose phosphate isomerase 1; G6pd2, glucose-6-phosphate dehydrogenase 2; Rpe, ribulose-5-phosphate-3-epimerase; Rpia, ribose 5-phosphate isomerase A; Taldo1, transaldoase 1; Rbks, ribokinase; Prps1, phosphoribosyl pyrophosphate synthetase 1.

Text mining of the figure suggests these Homo sapiens genes: RPE, RPIA, TKT, RBKS, PRPS1, TALDO1
